MNXR123611: 3-cis,cis-delta17,29-3-hydroxyC48:2-[acyl-carrier protein] dehydratase

Reaction: O-[S-(3R-hydroxy-17Z,29Z-octatetracontadienoylpantetheine)-4'-phosphoryl]-L-serine residue = O-[S-(2E,17Z,29Z-octatetracontatrienoylpantetheine)-4'-phosphoryl]-L-serine residue + H2O
Mass and charge balanced.
EC numbers: 4.2.1.M2

The same reaction in each source database:
- MetaCyc RXN1G-760: a cis,cis-delta17,29-3-hydroxyC48:2-[acp] => a trans-delta2-cis,cis-delta17,29-C48:3-[acp] + H2O
- ModelSEED rxn26697 (3-cis,cis-delta17,29-3-hydroxyC48:2-[acyl-carrier protein] dehydratase; RXN1G-760.c): a cis,cis-delta17,29-3-hydroxyC48:2-[acp] = H2O + a trans-delta2-cis,cis-delta17,29-C48:3-[acp]
